EC 3.1.3.5: 5'-nucleotidase (BRENDA) (part 5 of 8)
Reaction: A 5'-ribonucleotide + H2O = a ribonucleoside + phosphate

Li, R.W.; Man, R.Y.; Vanhoutte, P.M.; Leung, G.P. Stimulation of ecto-5'-nucleotidase in human umbilical vein endothelial cells by lipopolysaccharide (2008), Am. J. Physiol. Heart Circ. Physiol., 295, H1177-H1181.
Organisms: Homo sapiens
Substrates and products: 5'-AMP + H2O -> adenosine + phosphate
Activators (+): ammonium pyrrolidin dithiocarbamate (0.01 mM ammonium pyrrolidin dithiocarbamate increases the basal activity of ecto-5'-nucleotidase by 17% but has no effect on the lipopolysaccharide-induced increase in ecto-5'-nucleotidase activity); lipopolysaccharide (ecto-5'-nucleotidase activity increases after incubation with 10 ng/ml lipopolysaccharide for 24 h but is not changed after shorter incubation times)
Inhibitors (-): adenosine 5'-(alpha,beta-methylene)diphosphate (complete inhibition at 0.1 mM); Ly-294002 (0.01 mM LY-294002 abolishes lipopolysaccharide-induced ecto-5'-nucleotidase activity)
Localisation: membrane
Source tissue: HUVEC cell
Post-translational modification: glycoprotein
Molecular weight: 70000 Da (SDS-PAGE)
Names used: CD73; E-5'-Nu; ecto-5'-nucleotidase

Hart, M.L.; Koehler, D.; Eckle, T.; Kloor, D.; Stahl, G.L.; Eltzschig, H.K. Direct treatment of mouse or human blood with soluble 5'-nucleotidase inhibits platelet aggregation (2008), Arterioscler. Thromb. Vasc. Biol., 28, 1477-1483.
Organisms: Crotalus atrox
Substrates and products: 5'-AMP + H2O -> adenosine + phosphate
Inhibitors (-): adenosine 5'-(alpha,beta-methylene)diphosphate (specific inhibitor, complete inhibition at 0.5 mM)
Localisation: soluble
Source tissue: venom
Application: medicine (mouse and human platelet aggregation is completely inhibited after treatment with Crotalus atrox 5'-nucleotidase (5 units/ml) via generation of increased levels of extracellular adenosine and subsequent adenosine receptor signaling)
Names used: 5'-NT; CD73; ecto-5'-NT; ecto-5'-nucleotidase

Sadej, R.; Inai, K.; Rajfur, Z.; Ostapkowicz, A.; Kohler, J.; Skladanowski, A.C.; Mitchell, B.S.; Spychala, J. Tenascin C interacts with Ecto-5-nucleotidase (eN) and regulates adenosine generation in cancer cells (2008), Biochim. Biophys. Acta, 1782, 35-40.
Organisms: Homo sapiens
Substrates and products: 5'-AMP + H2O -> adenosine + phosphate
Inhibitors (-): concanavalin A (strong inhibitor); tenascin C (75.8% inhibition at 0.025 mg/ml)
Source tissue: breast cancer cell; MDA-MB-231 cell
Application: medicine (ecto-5'-nucleotidase is a marker of ER (-) breast carcinoma and elevated expression correlates with invasive mesenchymal cell phenotype)
Names used: ecto-5'-nucleotidase

Careddu, M.G.; Allegrini, S.; Pesi, R.; Camici, M.; Garcia-Gil, M.; Tozzi, M.G. Knockdown of cytosolic 5'-nucleotidase II (cN-II) reveals that its activity is essential for survival in astrocytoma cells (2008), Biochim. Biophys. Acta, 1783, 1529-1535.
Organisms: Homo sapiens
Substrates and products: 5'-AMP + H2O -> adenosine + phosphate; 5'-GMP + H2O -> guanosine + phosphate; 5'-IMP + H2O -> inosine + phosphate (preferred substrate)
Localisation: cytosol
Source tissue: ADF cell; astrocytoma cell
Application: medicine (the activation of apoptosis caused by the knockdown of cN-II opens a new possibility for developing strategies aimed at overcoming tumour invasiveness and resistance to chemotherapy)
Names used: cN-II; cytosolic 5'-nucleotidase II

Pochmann, D.; Innocente, A.M.; Cotomacci, G.; Barreto-Chaves, M.L.; Sarkis, J.J. AMP hydrolysis in soluble and microsomal rat cardiac cell fractions: kinetic characterization and molecular identification of 5'-nucleotidase (2008), Biosci. Rep., 28, 267-273.
Organisms: Rattus norvegicus
Substrates and products: 5'-AMP + H2O -> adenosine + phosphate
Metals and ions: Mg2+ (1 mM Mg2+ is required for maximum activity)
Inhibitors (-): Ca2+ (gradual decrease in enzyme activity in the presence of 1-6 mM of Ca2+); EDTA (complete inhibition at 1 mM)
KM: 0.0597 mM for AMP (enzyme from soluble fraction); 0.1348 mM for AMP (enzyme from microsomal fraction)
Localisation: microsome (the enzyme is mainly present in the microsomal fraction)
Source tissue: heart
Molecular weight: 70000 Da (SDS-PAGE)
pH optimum: 9.5
Names used: CD73; ecto-5'-nucleotidase

Hasegawa, T.; Bouis, D.; Liao, H.; Visovatti, S.H.; Pinsky, D.J. Ecto-5' nucleotidase (CD73)-mediated adenosine generation and signaling in murine cardiac allograft vasculopathy (2008), Circ. Res., 103, 1410-1421.
Organisms: Mus musculus
Substrates and products: 5'-AMP + H2O -> adenosine + phosphate
Source tissue: endothelial cell; heart; T-lymphocyte
Application: medicine (phosphohydrolysis of AMP by CD73 on graft-resident or circulating cells diminishes transendothelial leukocyte trafficking and mitigates inflammatory and immune sequelae of cardiac transplantation via the A2B adenosine receptor, CD73 deficiency increases graft expression of cytokines, chemokines, and adhesion molecules, and aggravates cardiac allograft vasculopathy and graft tolerance)
Names used: CD73; ecto-5' nucleotidase

Sales, P.B.; Santoro, M.L. Nucleotidase and DNase activities in Brazilian snake venoms (2008), Comp. Biochem. Physiol. C, 147C, 85-95.
Organisms: Bothrops alcatraz, Bothrops alternatus, Bothrops atrox, Bothrops brazili, Bothrops cotiara, Bothrops diporus, Bothrops erythromelas, Bothrops fonsecai, Bothrops insularis, Bothrops itapetiningae, Bothrops jararaca, Bothrops jararacussu, Bothrops marajoensis, Bothrops matogrossensis, Bothrops moojeni, Bothrops neuwiedi, Bothrops pauloensis, Bothrops pirajai, Bothrops pradoi, Bothrops pubescens, Crotalus adamanteus, Crotalus durissus cascavella, Crotalus durissus collilineatus, Crotalus durissus cumanensis, Crotalus durissus terrificus, Lachesis muta muta, Loxosceles gaucho, Micrurus frontalis, no activity in Philodryas olfersii, Bothrops taeniatus
Protein: formerly Bothrops castelnaudi [Bothrops taeniatus]
Substrates and products: 5'-AMP + H2O -> adenosine + phosphate [Bothrops atrox, Bothrops moojeni, Bothrops marajoensis, Crotalus adamanteus, Bothrops jararaca, Crotalus durissus terrificus, Bothrops jararacussu, Crotalus durissus cascavella, Bothrops alternatus, Lachesis muta muta, Bothrops pirajai, Bothrops cotiara, Bothrops neuwiedi, Bothrops pradoi, Bothrops insularis, Bothrops alcatraz, Bothrops brazili, Bothrops diporus, Bothrops erythromelas, Bothrops fonsecai, Bothrops itapetiningae, Bothrops matogrossensis, Bothrops pauloensis, Bothrops pubescens, Bothrops taeniatus, Micrurus frontalis, Crotalus durissus cumanensis, Loxosceles gaucho, Crotalus durissus collilineatus]
Source tissue: venom [Bothrops atrox, Bothrops moojeni, Bothrops marajoensis, Crotalus adamanteus, Bothrops jararaca, Crotalus durissus terrificus, Bothrops jararacussu, Crotalus durissus cascavella, Bothrops alternatus, Lachesis muta muta, Bothrops pirajai, Bothrops cotiara, Bothrops neuwiedi, Bothrops pradoi, Bothrops insularis, Bothrops alcatraz, Bothrops brazili, Bothrops diporus, Bothrops erythromelas, Bothrops fonsecai, Bothrops itapetiningae, Bothrops matogrossensis, Bothrops pauloensis, Bothrops pubescens, Bothrops taeniatus, Micrurus frontalis, Crotalus durissus cumanensis, Loxosceles gaucho, Crotalus durissus collilineatus]
Names used: ecto-5'-nucleotidase [Bothrops atrox, Bothrops moojeni, Bothrops marajoensis, Crotalus adamanteus, Bothrops jararaca, Crotalus durissus terrificus, Bothrops jararacussu, Crotalus durissus cascavella, Bothrops alternatus, Lachesis muta muta, Bothrops pirajai, Bothrops cotiara, Bothrops neuwiedi, Bothrops pradoi, Bothrops insularis, Bothrops alcatraz, Bothrops brazili, Bothrops diporus, Bothrops erythromelas, Bothrops fonsecai, Bothrops itapetiningae, Bothrops matogrossensis, Bothrops pauloensis, Bothrops pubescens, Bothrops taeniatus, Micrurus frontalis, Crotalus durissus cumanensis, Loxosceles gaucho, Crotalus durissus collilineatus]

Lunkes, G.I.; Lunkes, D.S.; Leal, D.; Araujo, M.d.o..C.; Correa, M.; Becker, L.; Rosa, C.S.; Morsch, V.M.; Schetinger, M.R. Effect of high glucose levels in human platelet NTPDase and 5'-nucleotidase activities (2008), Diabetes Res. Clin. Pract., 81, 351-357.
Organisms: Homo sapiens
Substrates and products: 5'-AMP + H2O -> adenosine + phosphate
Activators (+): D-fructose (the activity of 5'-nucleotidase increases with increasing D-fructose concentrations (5-30 mM) in diabetic patients); D-glucose (the activity of 5'-nucleotidase increases with increasing D-glucose concentrations (5-30 mM) in diabetic patients)
Localisation: membrane
Source tissue: blood platelet
Names used: CD73

Pedrazza, E.L.; Rico, E.P.; Senger, M.R.; Pedrazza, L.; Zimmermann, F.F.; Sarkis, J.J.; Bogo, M.R.; Bonan, C.D. Ecto-nucleotidase pathway is altered by different treatments with fluoxetine and nortriptyline (2008), Eur. J. Pharmacol., 583, 18-25.
Organisms: Rattus norvegicus
Substrates and products: 5'-AMP + H2O -> adenosine + phosphate
Inhibitors (-): clomipramine (enzymatic activity is decreased by the antidepressant clomipramine after in vitro exposure); fluoxetine; nortriptyline; sertraline (enzymatic activity is decreased by the antidepressant sertraline after in vitro exposure)
Source tissue: cerebral cortex; hippocampus
Names used: ecto-5'-nucleotidase

Peng, Z.; Fernandez, P.; Wilder, T.; Yee, H.; Chiriboga, L.; Chan, E.S.; Cronstein, B.N. Ecto-5'-nucleotidase (CD73)-mediated extracellular adenosine production plays a critical role in hepatic fibrosis (2008), FASEB J., 22, 2263-2272.
Organisms: Mus musculus
Substrates and products: 5'-AMP + H2O -> adenosine + phosphate
Activators (+): CCl4 (livers from wild type mice treated with CCl4 (1.25 ml/kg) release 2-3fold higher levels of adenosine than livers from comparably treated CD73KO mice); ethanol (livers from wild type mice treated with ethanol (2 g/kg of 20% ethanol) release 2-3fold higher levels of adenosine than livers from comparably treated CD73KO mice); Thioacetamide (livers from wild type mice treated with thioacetamide (100 mg/kg) release 2-3fold higher levels of adenosine than livers from comparably treated CD73KO mice)
Source tissue: liver
Application: medicine (CD73 plays an important role in adenosine generation in the liver, the extracellular adenosine generated by CD73 is a critical mediator of hepatic fibrosis)
Names used: CD73; ecto-5'-nucleotidase

Hart, M.L.; Henn, M.; Koehler, D.; Kloor, D.; Mittelbronn, M.; Gorzolla, I.C.; Stahl, G.L.; Eltzschig, H.K. Role of extracellular nucleotide phosphohydrolysis in intestinal ischemia-reperfusion injury (2008), FASEB J., 22, 2784-2797.
Organisms: Mus musculus
Substrates and products: 5'-AMP + H2O -> adenosine + phosphate
Activators (+): hypoxia-inducible factor-1; interferon-alpha; intestinal CD73 mRNA is induced by ischemia-reperfusion and hypoxia
Inhibitors (-): adenosine 5'-(alpha,beta-methylene)diphosphate (specific CD73 inhibitor)
Localisation: soluble
Source tissue: intestine
Application: medicine (CD73 plays a role in attenuating intestinal ischemia-reperfusion-mediated injury)
Names used: CD73; ecto-5'-nucleotidase

Pacheco-Aguilar, R.; Ramirez-Suarez, J.C.; Castillo-Yanez, F.J.; Pena-Ramos, E.A.; Valenzuela-Soto, E.M.; Marquez-Rios, E. Isolation and properties of 5'-nucleotidase isolated from jumbo squid (Dosidicus gigas) mantle muscle from the Gulf of California, Mexico (2008), Food Chem., 112, 880-884.
Organisms: Dosidicus gigas
Protein: jumbo squid
Substrates and products: 5'-AMP + H2O -> adenosine + phosphate; 5'-IMP + H2O -> inosine + phosphate
KM: 1.49 mM for AMP (in 40 mM sodium citrate buffer, 0.1 mM dithiothreitol, 110 mM NaCl, 20 mM MgCl2, and 20 mM CaCl2, at 50°C); 6.34 mM for IMP (in 40 mM sodium citrate buffer, 0.1 mM dithiothreitol, 110 mM NaCl, 20 mM MgCl2, and 20 mM CaCl2, at 50°C)
Specific activity: 0.0054 µmol/min/mg (crude extract, in 40 mM sodium citrate buffer, 0.1 mM dithiothreitol, 110 mM NaCl, 20 mM MgCl2, and 20 mM CaCl2, at 50°C); 5.15 µmol/min/mg (after 953.7fold purification, in 40 mM sodium citrate buffer, 0.1 mM dithiothreitol, 110 mM NaCl, 20 mM MgCl2, and 20 mM CaCl2, at 50°C)
Source tissue: muscle (mantle muscle)
Subunits: homotrimer (3 * 33000, SDS-PAGE)
Molecular weight: 33000 Da (3 * 33000, SDS-PAGE); 107000 Da (gel filtration)
pI: 3.6 (isoelectric focusing, the isoelectric point of 5'-nucleotidase shows two protein bands that correspond to isoelectric points of 3.6 and 3.8); 3.8 (isoelectric focusing, the isoelectric point of 5'-nucleotidase shows two protein bands that correspond to isoelectric points of 3.6 and 3.8)
Purification: ammonium sulfate fractionation, concanavalin A Sepharose column chromatography, and 5'-AMP Sepharose column chromatography

Hart, M.L.; Much, C.; Gorzolla, I.C.; Schittenhelm, J.; Kloor, D.; Stahl, G.L.; Eltzschig, H.K. Extracellular adenosine production by ecto-5'-nucleotidase protects during murine hepatic ischemic preconditioning (2008), Gastroenterology, 135, 1739-1750.
Organisms: Mus musculus
Substrates and products: 5'-AMP + H2O -> adenosine + phosphate
Inhibitors (-): adenosine 5'-(alpha,beta-methylene)diphosphate
Localisation: soluble
Source tissue: liver
Application: medicine (hepatic ischemia/reperfusion is associated with a significant induction of ecto-5'-nucleotidase transcript and protein, use of soluble ecto-5'-nucleotidase may be a potential therapeutic for hepatic ischemia)
Names used: CD73; ecto-5'-nucleotidase

Johnson, S.M. The importance of B-cells and ecto-5'nucleotidase in Mycoplasma fermentans infection and the relevance to rheumatoid arthritis (2008), Immunology, 123, 187-196.
Organisms: Homo sapiens
Substrates and products: 5'-AMP + H2O -> adenosine + phosphate
Activators (+): infection with Mycoplasma fermentans strain M106 induces cellular ecto-5'-nucleotidase activity 8fold
Inhibitors (-): adenosine 5'-(alpha,beta-methylene)diphosphate (competitive inhibitor); ADP (competitive inhibitor); ATP (competitive inhibitor); concanavalin A; not inhibited by beta-glycerophosphate
KM: 0.0091 mM for AMP (at pH 8.5)
Source tissue: B-lymphocyte; CESS cell; DAUDI cell; RAJI cell; serum; synovial fluid; THP-1 cell
Post-translational modification: glycoprotein
Subunits: dimer
Molecular weight: 150000 Da
Names used: CD73; ecto-5'-nucleotidase

Wang, L.; Zhou, X.; Zhou, T.; Ma, D.; Chen, S.; Zhi, X.; Yin, L.; Shao, Z.; Ou, Z.; Zhou, P. Ecto-5'-nucleotidase promotes invasion, migration and adhesion of human breast cancer cells (2008), J. Cancer Res. Clin. Oncol., 134, 365-372.
Organisms: Homo sapiens
Substrates and products: 5'-AMP + H2O -> adenosine + phosphate (best substrate)
Inhibitors (-): adenosine 5'-(alpha,beta-methylene)diphosphate
Source tissue: breast cancer cell; MDA-MB-231 cell; T-47D cell
Application: medicine (CD73 may facilitate the adhesion, migration, and invasion of human breast cancer cells through its enzyme activity of generating adenosine)
Names used: 5'-NT; CD73; ecto 5'-nucleotidase; ecto-5-NT

Fini, C.; Coli, M.; Angelini, A.; Brusco, G.; Pasqualucci, P.; Tiziani, F. 5'-Nucleotidase activity is decreased in seminal plasma and spermatozoa from varicocele patients (2008), J. Endocrinol. Invest., 31, 666-671.
Organisms: Homo sapiens
Substrates and products: 5'-AMP + H2O -> adenosine + phosphate
Inhibitors (-): adenosine 5'-(alpha,beta-methylene)diphosphate
Source tissue: seminal plasma (5'-nucleotidase activity is decreased in seminal plasma from varicocele patients); spermatozoon (5'-nucleotidase activity is decreased in spermatozoa from varicocele patients)
Application: medicine (determination of 5'-nucleotidase activity, especially in spermatozoa, can be useful to characterize different varicocele degrees and the sperm fertility potential)

Ruecker, B.; Almeida, M.E.; Libermann, T.A.; Zerbini, L.F.; Wink, M.R.; Sarkis, J.J. E-NTPDases and ecto-5'-nucleotidase expression profile in rat heart left ventricle and the extracellular nucleotide hydrolysis by their nerve terminal endings (2008), Life Sci., 82, 477-486.
Organisms: Rattus norvegicus
Substrates and products: 5'-AMP + H2O -> adenosine + phosphate
Metals and ions: Mg2+ (Mg2+-dependent, 2 mM Mg2+ is the optimal condition for enzyme activity)
Inhibitors (-): Ammonium molybdate (17.6% residual activity at 0.1 mM ammonium molybdate); EDTA (decrease of the enzyme activity in presence of 0.5 mM EDTA); AMP hydrolysis by ecto-5'-nucleotidase is not affected by levamisole and tetramisole
KM: 0.0387 mM for AMP (using 2.0 mM MgCl2, in 150 mM sucrose and 50 mM glycine, at pH 9.5 and 37°C)
Localisation: synaptosome
Source tissue: heart (left heart ventricle)
pH optimum: 9.5
Names used: 5'-NT; CD73; ecto 5'-nucleotidase

Roszkowska, A.; Klimek, J.; Kaletha, K. Expression patterns of AMP-deaminase and cytosolic 5'-nucleotidase genes in human term placenta (2008), Mol. Cell. Biochem., 311, 249-251.
Organisms: Homo sapiens
Substrates and products: 5'-AMP + H2O -> adenosine + phosphate (preferred substrate)
Localisation: cytosol
Source tissue: not expressed in term placenta
Names used: cN-I

Bavaresco, L.; Bernardi, A.; Braganhol, E.; Cappellari, A.R.; Rockenbach, L.; Farias, P.F.; Wink, M.R.; Delgado-Canedo, A.; Battastini, A.M. The role of ecto-5'-nucleotidase/CD73 in glioma cell line proliferation (2008), Mol. Cell. Biochem., 319, 61-68.
Organisms: Homo sapiens, Rattus norvegicus
Substrates and products: 5'-AMP + H2O -> adenosine + phosphate [Homo sapiens, Rattus norvegicus]
Inhibitors (-): adenosine 5'-(alpha,beta-methylene)diphosphate (treatment with 0.001 mM adenosine 5'-(alpha,beta-methylene)diphosphate, a competitive ecto-5'-NT/CD73 inhibitor, causes a significant reduction of 30% in glioma cell proliferation, the inhibitory effect on cell proliferation caused by adenosine 5'-(alpha,beta-methylene)diphosphate is reverted by cotreatment with nitrobenzylthioinosine and dipyridamole) [Homo sapiens, Rattus norvegicus]
Localisation: plasma membrane (the enzyme is anchored on the outer surface of the plasma membrane via a glycosyl phosphatidylinositol linkage) [Homo sapiens, Rattus norvegicus]
Source tissue: C6 glioma cell [Rattus norvegicus]; glioma cell [Homo sapiens, Rattus norvegicus]; U-138MG cell [Homo sapiens]
Post-translational modification: glycoprotein [Homo sapiens, Rattus norvegicus]
Names used: CD73 [Homo sapiens, Rattus norvegicus]; ecto-5'-NT [Homo sapiens, Rattus norvegicus]; ecto-5'-NT/CD73 [Homo sapiens, Rattus norvegicus]; ecto-5'-nucleotidase [Homo sapiens, Rattus norvegicus]

Fuerstenau, C.R.; Trentin, D.d.a..S.; Gossenheimer, A.N.; Ramos, D.B.; Casali, E.A.; Barreto-Chaves, M.L.; Sarkis, J.J. Ectonucleotidase activities are altered in serum and platelets of L-NAME-treated rats (2008), Blood Cells Mol. Dis., 41, 223-229.
Organisms: Rattus norvegicus
Substrates and products: AMP + H2O -> adenosine + phosphate
Names used: ectonucleotidase

Aliagas, E.; Torrejon-Escribano, B.; Lavoie, E.G.; de Aranda, I.G.; Sevigny, J.; Solsona, C.; Martin-Satue, M. Changes in expression and activity levels of ecto-5-nucleotidase/CD73 along the mouse female estrous cycle (2010), Acta Physiol. (Oxf.), 199, 191-197.
Organisms: Mus musculus
Substrates and products: AMP + H2O -> adenosine + phosphate
Inhibitors (-): alpha,beta-methylene-ADP
Expression: up-regulated (expression and activity are maximal at the estrus phase)
Source tissue: corpus luteum; endometrial gland; oviduct epithelium; uterine epithelium
Names used: CD73; ecto-5'nucleotidase

Braun, J.S. Ecto-5'-nucleotidase-positive cells in the choroid and ciliary body of the rat eye (2010), Anat. Rec. (Hoboken), 293, 379-382.
Organisms: Rattus norvegicus
Source tissue: eye (endothelial cell in choroid and ciliary body)
Names used: ecto-5'-nucleotidase

Schmatz, R.; Mazzanti, C.M.; Spanevello, R.; Stefanello, N.; Gutierres, J.; Maldonado, P.A.; Correa, M.; da Rosa, C.S.; Becker, L.; Bagatini, M.; Goncalves, J.F.; Jaques, J.d.o.s..S.; Schetinger, M.R.; Morsch, V.M. Ectonucleotidase and acetylcholinesterase activities in synaptosomes from the cerebral cortex of streptozotocin-induced diabetic rats and treated with resveratrol (2009), Brain Res. Bull., 80, 371-376.
Organisms: Rattus norvegicus
Substrates and products: AMP + H2O -> adenosine + phosphate
Source tissue: cerebral cortex (synaptosome)
Names used: 5'-nucleotidase; ectonucleotidase

Langer, D.; Hammer, K.; Koszalka, P.; Schrader, J.; Robson, S.; Zimmermann, H. Distribution of ectonucleotidases in the rodent brain revisited (2008), Cell Tissue Res., 334, 199-217.
Organisms: Mus musculus
Substrates and products: AMP + H2O -> adenosine + phosphate
Source tissue: brain
Names used: adenosine monophosphatase; AMPase; ecto-5'-nucleotidase; ectonucleotidase

Mandapathil, M.; Szczepanski, M.J.; Szajnik, M.; Ren, J.; Lenzner, D.E.; Jackson, E.K.; Gorelik, E.; Lang, S.; Johnson, J.T.; Whiteside, T.L. Increased ectonucleotidase expression and activity in regulatory T cells of patients with head and neck cancer (2009), Clin. Cancer Res., 15, 6348-6357.
Organisms: Homo sapiens
Source tissue: regulatory T-lymphocyte (patients with head and neck cancer)
Names used: 5'-ectonucleotidase; ectonucleotidase CD73

Bjelobaba, I.; Stojiljkovic, M.; Lavrnja, I.; Stojkov, D.; Pekovic, S.; Dacic, S.; Laketa, D.; Rakic, L.; Nedeljkovic, N. Regional changes in ectonucleotidase activity after cortical stab injury in rat (2009), Gen. Physiol. Biophys., 28 Spec No, 62-68.
Organisms: Rattus norvegicus
Substrates and products: AMP + H2O -> adenosine + phosphate
Source tissue: brain
Names used: CD73; ecto-5'-nucleotidase; ectonucleotidase

Fujita, M.; Asakura, M.; Sanada, S.; Funaya, H.; Tsukamoto, O.; Komamura, K.; Asanuma, H.; Taketani, S.; Isomura, T.; Nakamaru, K.; Furukawa, H.; Sawa, Y.; Hori, M.; Kitakaze, M. Activation of ecto-5'-nucleotidase in the blood and hearts of patients with chronic heart failure (2008), J. Card. Fail., 14, 426-430.
Organisms: Homo sapiens
Expression: up-regulated (markedly increased in the ventricular myocardium in patients with chronic heart failure)
Source tissue: blood; heart (ventricular myocardium)
Names used: ecto-5'-nucleotidase

El-Tayeb, A.; Iqbal, J.; Behrenswerth, A.; Romio, M.; Schneider, M.; Zimmermann, H.; Schrader, J.; Mueller, C.E. Nucleoside-5'-monophosphates as prodrugs of adenosine A2A receptor agonists activated by ecto-5-nucleotidase (2009), J. Med. Chem., 52, 7669-7677.
Organisms: Rattus norvegicus
Substrates and products: 2-(cyclohexylethylthio)adenosine 5'-monophosphate + H2O -> 2-(cyclohexylethylthio)adenosine + phosphate; 2-(cyclohexylmethylthio)adenosine 5'-monophosphate + H2O -> 2-(cyclohexylmethylthio)adenosine + phosphate; 2-(cyclohexylthio)adenosine 5'-monophosphate + H2O -> 2-(cyclohexylthio)adenosine + phosphate; 2-(cyclopentylthio)adenosine 5'-monophosphate + H2O -> 2-(cyclopentylthio)adenosine + phosphate; 2-(dioxanylethylthio)adenosine 5'-monophosphate + H2O -> 2-(dioxanylethylthio)adenosine + phosphate; 2-(dioxolanylethylthio)adenosine 5'-monophosphate + H2O -> 2-(dioxolanylethylthio)adenosine + phosphate; 2-(hexylthio)adenosine 5'-monophosphate + H2O -> 2-(hexylthio)adenosine + phosphate; 2-(propylthio)adenosine 5'-monophosphate + H2O -> 2-(propylthio)adenosine + phosphate; AMP + H2O -> adenosine + phosphate
Cloning: glutathione-S-transferase fusion protein expressed in insect cells using a baculovirus system
Purification: glutathione-S-transferase fusion protein: affinity chromatography
Names used: CD73; ecto-5'-nucleotidase

Baqi, Y.; Lee, S.Y.; Iqbal, J.; Ripphausen, P.; Lehr, A.; Scheiff, A.B.; Zimmermann, H.; Bajorath, J.; Mueller, C.E. Development of potent and selective inhibitors of ecto-5-nucleotidase based on an anthraquinone scaffold (2010), J. Med. Chem., 53, 2076-2086.
Organisms: Rattus norvegicus
Substrates and products: AMP + H2O -> adenosine + phosphate
Inhibitors (-): 1-amino-2-methyl-4-(phenylamino)anthracene-9,10-dione (4% inhibition at 1 mM); 1-amino-4-(1-anthracenylamino)-9,10-dioxo-9,10 dihydroanthracene-2-sulfonate; 1-amino-4-(1-naphthylamino)-9,10-dioxo-9,10-dihydroanthracene-2-sulfonate (competitive mechanism); 1-amino-4-(2,3-dimethylphenylamino)-9,10-dioxo-9,10-dihydroanthracene-2-sulfonate (39% inhibition at 1 mM); 1-amino-4-(2,4-dimethylphenylamino)-9,10-dioxo-9,10-dihydroanthracene-2-sulfonate (47% inhibition at 1 mM); 1-amino-4-(2,5-dimethylphenylamino)-9,10-dioxo-9,10-dihydroanthracene-2-sulfonate (26% inhibition at 1 mM); 1-amino-4-(2-aminophenylamino)-9,10-dioxo-9,10-dihydroanthracene-2-sulfonate (47% inhibition at 1 mM); 1-amino-4-(2-anthracenylamino)-9,10-dioxo-9,10-dihydroanthracene-2-sulfonate (competitive mechanism); 1-amino-4-(2-carboxy-4-chlorophenylamino)-9,10-dioxo-9,10-dihydroanthracene-2-sulfonate (52% inhibition at 1 mM); 1-amino-4-(2-carboxy-4-fluorophenylamino)-9,10-dioxo-9,10-dihydroanthracene-2-sulfonate; 1-amino-4-(2-carboxy-5-chlorophenylamino)-9,10-dioxo-9,10-dihydroanthracene-2-sulfonate (27% inhibition at 1 mM); 1-amino-4-(2-carboxy-5-fluorophenylamino)-9,10-dioxo-9,10-dihydroanthracene-2-sulfonate (60% inhibition at 1 mM); 1-amino-4-(2-carboxyphenylamino)-9,10-dioxo-9,10-dihydroanthracene-2-sulfonate; 1-amino-4-(2-ethoxyphenylamino)-9,10-dioxo-9,10-dihydroanthracene-2-sulfonate (56% inhibition at 1 mM); 1-amino-4-(2-hydroxyphenylamino)-9,10-dioxo-9,10-dihydroanthracene-2-sulfonate; 1-amino-4-(2-methoxyphenylamino)-9,10-dioxo-9,10-dihydroanthracene-2-sulfonate (9% inhibition at 1 mM); 1-amino-4-(2-methyl-1-naphthylamino)-9,10-dioxo-9,10-dihydroanthracene-2-sulfonate; 1-amino-4-(2-methylphenylamino)-9,10-dioxo-9,10-dihydroanthracene-2-sulfonate (33% inhibition at 1 mM); 1-amino-4-(2-naphthylamino)-9,10-dioxo-9,10-dihydroanthracene-2-sulfonate; 1-amino-4-(2-sulfophenylamino)-9,10-dioxo-9,10-dihydroanthracene-2-sulfonate (14% inhibition at 1 mM); 1-amino-4-(3,4-dimethoxyphenethylamino)-9,10-dioxo-9,10-dihydroanthracene-2-sulfonate (44% inhibition at 1 mM); 1-amino-4-(3-amino-2,4,6-trimethylphenylamino)-9,10-dioxo-9,10-dihydroanthracene-2-sulfonate; 1-amino-4-(3-amino-4-sulfophenylamino)-9,10-dioxo-9,10-dihydroanthracene-2-sulfonate; 1-amino-4-(3-amino-5-carboxyphenylamino)-9,10-dioxo-9,10-dihydroanthracene-2-sulfonate (44% inhibition at 1 mM); 1-amino-4-(3-aminophenylamino)-9,10-dioxo-9,10-dihydroanthracene-2-sulfonate (31% inhibition at 1 mM); 1-amino-4-(3-carboxyphenylamino)-9,10-dioxo-9,10-dihydroanthracene-2-sulfonate (26% inhibition at 1 mM); 1-amino-4-(3-methylphenylamino)-9,10-dioxo-9,10-dihydroanthracene-2-sulfonate; 1-amino-4-(4-amino-3-sulfophenylamino)-9,10-dioxo-9,10-dihydroanthracene-2-sulfonate; 1-amino-4-(4-aminophenylamino)-9,10-dioxo-9,10-dihydroanthracene-2-sulfonate; 1-amino-4-(4-bromo-2-carboxyphenylamino)-9,10-dioxo-9,10-dihydroanthracene-2-sulfonate (56% inhibition at 1 mM); 1-amino-4-(4-bromophenylamino)-9,10-dioxo-9,10-dihydroanthracene-2-sulfonate; 1-amino-4-(4-carboxymethylphenylamino)-9,10-dioxo-9,10-dihydroanthracene-2-sulfonate (26% inhibition at 1 mM); 1-amino-4-(4-chlorophenethylamino)-9,10-dioxo-9,10-dihydroanthracene-2-sulfonate (62% inhibition at 1 mM); 1-amino-4-(4-chlorophenylamino)-9,10-dioxo-9,10-dihydroanthracene-2-sulfonate; 1-amino-4-(4-ethoxyphenylamino)-9,10-dioxo-9,10-dihydroanthracene-2-sulfonate (31% inhibition at 1 mM); 1-amino-4-(4-fluorophenylamino)-9,10-dioxo-9,10-dihydroanthracene-2-sulfonate; 1-amino-4-(4-hydroxyphenylamino)-9,10-dioxo-9,10-dihydroanthracene-2-sulfonate; 1-amino-4-(4-methylphenylamino)-9,10-dioxo-9,10-dihydroanthracene-2-sulfonate; 1-amino-4-(4-phenoxyphenylamino)-9,10-dioxo-9,10-dihydroanthracene-2-sulfonate; 1-amino-4-(4-phenylaminophenylamino)-9,10-dioxo-9,10-dihydroanthracene-2-sulfonate (37% inhibition at 1 mM); 1-amino-4-(4-sulfophenylamino)-9,10-dioxo-9,10-dihydroanthracene-2-sulfonate; 1-amino-4-(5-sulfo-1-naphthylamino)-9,10-dioxo-9,10-dihydroanthracene-2-sulfonate; 1-amino-4-(6-carboxy-2-naphthylamino)-9,10-dioxo-9,10-dihydroanthracene-2-sulfonate
Inhibitors (-): 1-amino-4-(6-sulfo-1-naphthylamino)-9,10-dioxo-9,10-dihydroanthracene-2-sulfonate; 1-amino-4-(8-sulfo-1-naphthylamino)-9,10-dioxo-9,10-dihydroanthracene-2-sulfonate; 1-amino-4-(9-phenanthrenylamino)-9,10-dioxo-9,10-dihydroanthracene-2-sulfonate (58% inhibition at 1 mM); 1-amino-4-(benzylamino)-9,10-dioxo-9,10-dihydroanthracene-2-sulfonate (43% inhibition at 1 mM); 1-amino-4-(cyclohexylamino)-9,10-dioxo-9,10-dihydroanthracene-2-sulfonate; 1-amino-4-(cyclopentylamino)-9,10-dioxo-9,10-dihydroanthracene-2-sulfonate (51% inhibition at 1 mM); 1-amino-4-(isopropylamino)-9,10-dioxo-9,10-dihydroanthracene-2-sulfonate (15% inhibition at 1 mM); 1-amino-4-(phenethylamino)-9,10-dioxo-9,10-dihydroanthracene-2-sulfonate (53% inhibition at 1 mM); 1-amino-4-[4-(diethoxyphosphoryl)methylphenylamino]-9,10-dioxo-9,10-dihydroanthracene-2-sulfonate (28% inhibition at 1 mM); sodium 1-amino-9,10-dioxo-4-(phenylamino)-9,10-dihydroanthracene-2-sulfonate; tetrasodium 4-[[4-([4-[(4-amino-9,10-dioxo-3-sulfonato-9,10-dihydroanthracen-1-yl)amino]-2-sulfonatophenyl]amino)-6-chloro-1,3,5-triazin-2-yl]amino]benzene-1,2-disulfonate
Ki: 0.00015 mM for 1-amino-4-(2-anthracenylamino)-9,10-dioxo-9,10-dihydroanthracene-2-sulfonate; 0.00026 mM for 1-amino-4-(2-carboxy-4-fluorophenylamino)-9,10-dioxo-9,10-dihydroanthracene-2-sulfonate; 0.000297 mM for 1-amino-4-(4-aminophenylamino)-9,10-dioxo-9,10-dihydroanthracene-2-sulfonate; 0.00053 mM for 1-amino-4-(1-naphthylamino)-9,10-dioxo-9,10-dihydroanthracene-2-sulfonate; 0.00062 mM for 1-amino-4-(4-hydroxyphenylamino)-9,10-dioxo-9,10-dihydroanthracene-2-sulfonate; 0.00147 mM for 1-amino-4-(2-naphthylamino)-9,10-dioxo-9,10-dihydroanthracene-2-sulfonate; 0.00151 mM for 1-amino-4-(4-phenoxyphenylamino)-9,10-dioxo-9,10-dihydroanthracene-2-sulfonate; 0.00166 mM for 1-amino-4-(cyclohexylamino)-9,10-dioxo-9,10-dihydroanthracene-2-sulfonate; 0.00184 mM for 1-amino-4-(2-hydroxyphenylamino)-9,10-dioxo-9,10-dihydroanthracene-2-sulfonate; 0.00274 mM for 1-amino-4-(2-methyl-1-naphthylamino)-9,10-dioxo-9,10-dihydroanthracene-2-sulfonate; 0.00293 mM for 1-amino-4-(1-anthracenylamino)-9,10-dioxo-9,10 dihydroanthracene-2-sulfonate; 0.00307 mM for tetrasodium 4-[[4-([4-[(4-amino-9,10-dioxo-3-sulfonato-9,10-dihydroanthracen-1-yl)amino]-2-sulfonatophenyl]amino)-6-chloro-1,3,5-triazin-2-yl]amino]benzene-1,2-disulfonate; 0.00343 mM for 1-amino-4-(6-carboxy-2-naphthylamino)-9,10-dioxo-9,10-dihydroanthracene-2-sulfonate; 0.00343 mM for 1-amino-4-(4-sulfophenylamino)-9,10-dioxo-9,10-dihydroanthracene-2-sulfonate; 0.00481 mM for 1-amino-4-(4-chlorophenylamino)-9,10-dioxo-9,10-dihydroanthracene-2-sulfonate; 0.00567 mM for 1-amino-4-(4-fluorophenylamino)-9,10-dioxo-9,10-dihydroanthracene-2-sulfonate; 0.00605 mM for 1-amino-4-(8-sulfo-1-naphthylamino)-9,10-dioxo-9,10-dihydroanthracene-2-sulfonate; 0.00653 mM for 1-amino-4-(2-carboxyphenylamino)-9,10-dioxo-9,10-dihydroanthracene-2-sulfonate; 0.01 mM for 1-amino-4-(4-amino-3-sulfophenylamino)-9,10-dioxo-9,10-dihydroanthracene-2-sulfonate; 0.0113 mM for 1-amino-4-(4-bromophenylamino)-9,10-dioxo-9,10-dihydroanthracene-2-sulfonate; 0.0117 mM for 1-amino-4-(5-sulfo-1-naphthylamino)-9,10-dioxo-9,10-dihydroanthracene-2-sulfonate; 0.0123 mM for 1-amino-4-(3-methylphenylamino)-9,10-dioxo-9,10-dihydroanthracene-2-sulfonate; 0.0152 mM for sodium 1-amino-9,10-dioxo-4-(phenylamino)-9,10-dihydroanthracene-2-sulfonate; 0.0153 mM for 1-amino-4-(6-sulfo-1-naphthylamino)-9,10-dioxo-9,10-dihydroanthracene-2-sulfonate; 0.0252 mM for 1-amino-4-(3-amino-4-sulfophenylamino)-9,10-dioxo-9,10-dihydroanthracene-2-sulfonate; 0.036 mM for 1-amino-4-(3-amino-2,4,6-trimethylphenylamino)-9,10-dioxo-9,10-dihydroanthracene-2-sulfonate; 0.36 mM for 1-amino-4-(4-methylphenylamino)-9,10-dioxo-9,10-dihydroanthracene-2-sulfonate
KM: 0.02 mM for AMP
Cloning: glutathione-S-transferase fusion protein expressed in Sf9 insect cells
Purification: glutathione-S-transferase fusion protein: affinity chromatography
Names used: CD73; ecto-5'-nucleotidase

Sowa, N.A.; Taylor-Blake, B.; Zylka, M.J. Ecto-5-nucleotidase (CD73) inhibits nociception by hydrolyzing AMP to adenosine in nociceptive circuits (2010), J. Neurosci., 30, 2235-2244.
Organisms: Mus musculus
Substrates and products: AMP + H2O -> adenosine + phosphate
Source tissue: keratinocyte; neuron (nociceptive); spinal cord
Names used: CD73; ecto-5'-nucleotidase; NT5E